H2-Aa (MGI:MGI:95895)
GO-CAM causal activity model. Organism: Mus musculus.

Annotated activities:
- H2-Aa acts causally upstream of or within antigen processing and presentation of exogenous peptide antigen via MHC class II [direct assay: PMID 9492004]
- H2-Aa acts causally upstream of or within antigen processing and presentation [direct assay: PMID 9432982]
- H2-Aa acts causally upstream of or within antigen processing and presentation of peptide antigen [direct assay: PMID 11069069]
- H2-Aa acts causally upstream of or within positive regulation of T cell differentiation [direct assay: PMID 8598041]
- H2-Aa has peptide antigen binding [direct assay: PMID 11069069]
- H2-Aa has protein binding [physical interaction: PMID 7985028]
Other statements:
- H2-Aa (located in external side of plasma membrane (part of B cell)) [direct assay: PMID 8598040]
- H2-Aa (located in external side of plasma membrane (part of lymph node)) [direct assay: PMID 9492004]
- H2-Aa (located in external side of plasma membrane (part of spleen)) [direct assay: PMID 9432982]
- H2-Aa (located in external side of plasma membrane) [direct assay: PMID 7679955]
- H2-Aa (located in lysosome) [direct assay: PMID 11854359]
- H2-Aa (located in plasma membrane) [direct assay: PMID 11854359]
- H2-Aa (part of MHC class II protein complex (part of lymph node)) [direct assay: PMID 8638109]
- H2-Aa (part of MHC class II protein complex (part of spleen)) [direct assay: PMID 8598041]
- H2-Aa (part of MHC class II protein complex (part of spleen)) [direct assay: PMID 8638109]
- H2-Aa (part of MHC class II protein complex) [direct assay: PMID 7985028]